SynGO synapse annotation of Olfm2
Organism: Mus musculus
Type: Gene Ontology causal activity model
Rationale: Olfm2 is a secretory glycoprotein that interacts with GluA2-containing AMPA receptors on synaptic membranes. Biochemical fractionation from adult mouse cortex and retina shows Olfm2 co-purifies with synaptic membrane fractions but not synaptic cytosol in both tissues (Figure 6A). Co-immunoprecipitation experiments from synaptic membranes purified from mouse cortex shows Olfm2 localizes to a protein complex containing Olfm1, GluA2 and PSD-95 (Figure 6D-F).. Experimental description: Subcellular fractionation, Western blot and immunoprecipitation: The cerebral cortex and retina (n= 5) were isolated from WT mice Mice information from methods section: All animals used in the experiments were managed according to the ARVO statement for the use of animals in ophthalmic and vision research. All experiments using animalswere approved by the NEI AnimalCare and Use Committee. Olfm1 mutant mice have been reported previously (Cheng et al., 2007;Nakaya et al., 2013). A mouse line in which the cre expression is under the control of regulatory sequences of the mouse zona pellucida 3 gene promoter (ZP3-cre) (Lewandoski et al., 1997)was obtained from the Jackson laboratory. Generation and characterization of Olfm2 KO mice Olfm2 KO (Olfm2-KO) mice were generated by deleting exons 2-6 of the Olfm2 gene. A BAC clone containing mouse Olfm2 locus was obtained from Geneservices (Cambridge, UK) and was used to construct a targeting vector in which exons 2-6 were replaced with the LacZ gene (β-galactosidase or β-gal).
Gene products: Olfm2

Annotated activities:
1. activity of Olfm2 [PMID 25218043]
   occurs in: extrinsic component of postsynaptic density membrane (part of glutamatergic synapse (part of cerebral cortex)) [PMID 25218043]
2. activity of Olfm2 [PMID 25218043]
   occurs in: extrinsic component of postsynaptic density membrane (part of glutamatergic synapse (part of retina)) [PMID 25218043]